A compound

Properties:
  Formula: C5H6O5
  Exact mass: 146.0215
  Mol weight: 146.10

Reactions:
  D-Arabinono-1,4-lactone + Oxygen <=> this compound + Hydrogen peroxide (R02715, EC 1.1.3.37)

Pathways:
  Ascorbate and aldarate metabolism (map00053)
  Metabolic pathways (map01100)

Name of this compound: Dehydro-D-arabinono-1,4-lactone
KEGG compound C06316
Also called: (5R)-3,4-Dihydroxy-5-(hydroxymethyl)furan-2(5H)-one

Cross-references:
  PubChem: 8552
  ChEBI: 17803
  J-GLOBAL: J2.760.799C
